7 alpha,26-dihydroxy-4-cholesten-3-one
Danio rerio, Comparative Toxicogenomics Database, MeSH C025573

Effects on cell and tissue processes:
- [[chromic chloride results in increased abundance of Chromium] which affects bile acid metabolic process] which results in increased abundance of 7 alpha,26-dihydroxy-4-cholesten-3-one, in Embryo, Nonmammalian (PMID 36727205)
- [[Potassium Dichromate results in increased abundance of Chromium] which affects bile acid metabolic process] which results in increased abundance of 7 alpha,26-dihydroxy-4-cholesten-3-one, in Embryo, Nonmammalian (PMID 36727205)
